MNXR153048: Arsenate reductase

Reaction: arsenate + 2 H(+) + 2 glutathione = glutathione disulfide + arsenous acid + H2O
Mass and charge balanced.
Compounds:
- arsenate (MNXM1137656; chebi:48597), HAsO4, charge -2, SMILES [H]O[As](=O)([O-])[O-]
- H(+) (MNXM1; mnx:PROTON), H, charge 1, SMILES [H+]
- glutathione (MNXM490899; chebi:57925), C10H16N3O6S, charge -1, SMILES [NH3+][C@@H](CCC(=O)N[C@@H](CS)C(=O)NCC(=O)[O-])C(=O)[O-]
- glutathione disulfide (MNXM1371191; chebi:58297), C20H30N6O12S2, charge -2, SMILES [NH3+][C@@H](CCC(=O)N[C@@H](CSSC[C@H](NC(=O)CC[C@H]([NH3+])C(=O)[O-])C(=O)NCC(=O)[O-])C(=O)NCC(=O)[O-])C(=O)[O-]
- arsenous acid (MNXM739275; chebi:49900), H3AsO3, charge 0, SMILES [H]O[As](O[H])O[H]
- H2O (WATER; mnx:WATER), H2O, charge 0, SMILES [H]O[H]
EC numbers: 1.20.4.1 (arsenate reductase (glutathione/glutaredoxin))

The same reaction in each source database:
- BiGG ASR (Arsenate reductase): Arsenite + Oxidized glutathione + H2O H2O = Arsenate + 2 Reduced glutathione
